MetaCyc pathway: superpathway of phenylethylamine degradation

14 reactions in ModelSEED biochemistry, ordered through shared intermediates.

1. rxn01903 | Phenethylamine:oxygen oxidoreductase (deaminating) | H2O + O2 + Phenethylamine => NH3 + H2O2 + alpha-Tolualdehyde | EC 1.4.3.21, 1.4.3.4, 1.4.3.6
2. rxn01840 | Phenylacetaldehyde:NAD+ oxidoreductase | H2O + NAD + alpha-Tolualdehyde <=> NADH + H+ + PACT | EC 1.2.1.39, 1.2.1.5; dG'0 7.1 +/- 0.5 kcal/mol (eQuilibrator)
3. rxn01842 | Phenylacetate:CoA ligase | ATP + CoA + PACT => PPi + AMP + H+ + Phenylacetyl-CoA | EC 6.2.1.30; dG'0 -18.4 +/- 0.6 kcal/mol (eQuilibrator)
4. rxn16679 | phenylacetyl-CoA:oxygen oxidoreductase (1,2-epoxidizing) | NADPH + O2 + H+ + Phenylacetyl-CoA => H2O + NADP + 2-(1,2-Epoxy-1,2-dihydrophenyl)acetyl-CoA | EC 1.14.13.149
5. rxn16661 | 3-oxo-5,6-dehydrosuberyl-CoA semialdehyde:NADP+ oxidoreductase | H2O + NADP + 3-Oxo-5,6-dehydrosuberyl-CoA semialdehyde => NADPH + 2 H+ + 3-Oxo-5,6-dehydrosuberyl-CoA | EC 1.17.1.7, 1.2.1.91; dG'0 -10.1 +/- 0.4 kcal/mol (eQuilibrator)
6. rxn16680 | R09839 | CoA + 3-Oxo-5,6-dehydrosuberyl-CoA <=> Acetyl-CoA + 5-Carboxy-2-pentenoyl-CoA | EC 2.3.1.16; dG'0 -7.4 +/- 0.4 kcal/mol (eQuilibrator)
7. rxn00598 | Succinyl-CoA:acetyl-CoA C-acyltransferase | Acetyl-CoA + Succinyl-CoA <=> CoA + 3-Oxoadipyl-CoA | EC 2.3.1.-, 2.3.1.16, 2.3.1.174; dG'0 7.6 +/- 0.7 kcal/mol (eQuilibrator)
8. rxn04750 | (S)-3-hydroxyacyl-CoA:NAD+ oxidoreductase | NAD + (3S)-3-Hydroxyadipyl-CoA <=> NADH + H+ + 3-Oxoadipyl-CoA | EC 1.1.1.157, 1.1.1.35; dG'0 6.4 +/- 0.3 kcal/mol (eQuilibrator)
9. rxn16677 | 2-oxepin-2(3H)-ylideneacetyl-CoA hydrolyase | 3-Oxo-5,6-dehydrosuberyl-CoA semialdehyde => H2O + 2-Oxepin-2(3H)-ylideneacetyl-CoA | EC 3.3.2.12, 3.7.1.16
10. rxn16678 | 2-(1,2-epoxy-1,2-dihydrophenyl)acetyl-CoA isomerase | 2-Oxepin-2(3H)-ylideneacetyl-CoA => 2-(1,2-Epoxy-1,2-dihydrophenyl)acetyl-CoA | EC 5.3.3.18
11. rxn23789 | RXN-2425.c | H2O + trans-2,3-dehydroadipyl-coA <=> (3S)-3-Hydroxyadipyl-CoA | dG'0 -0.6 +/- 0.4 kcal/mol (eQuilibrator)
12. rxn20533 | phenylacetaldehyde:NAD+ oxidoreductase | H2O + NAD + alpha-Tolualdehyde => NADH + 2 H+ + Phenylacetic acid | EC 1.2.1.39; dG'0 -7.9 +/- 0.6 kcal/mol (eQuilibrator)
13. rxn39345 | Phenylacetate:CoA ligase | ATP + CoA + Phenylacetic acid <=> PPi + AMP + Phenylacetyl-CoA | EC 6.2.1.30; dG'0 -3.5 +/- 0.6 kcal/mol (eQuilibrator)
14. rxn42291 | unnamed reaction | Acetyl-CoA + trans-2,3-dehydroadipyl-coA <=> CoA + 3-Oxo-5,6-dehydrosuberyl-CoA | EC 2.3.1.223; dG'0 7.4 +/- 0.4 kcal/mol (eQuilibrator)

Classes: Phenolic Compound Degradation; Amine and Polyamine Degradation; Aromatic Compound Degradation; Degradation/Utilization/Assimilation

Contains: phenylacetate degradation I (aerobic); phenylethylamine degradation I